triazophos
Cnaphalocrocis medinalis, Comparative Toxicogenomics Database, MeSH C012584

Effects on cell and tissue processes:
- [triazophos results in increased negative regulation of hydrolase activity] which results in decreased acetylcholinesterase activity, in Sf9 Cells (PMID 27447944)
- triazophos results in increased negative regulation of hydrolase activity, in Sf9 Cells (PMID 27447944)
